Automatic matches of the figure's words to Homo sapiens gene names (unchecked): TRPC6, PLCB3, PLCB1, PLCB2, PLCB4, SLC24A4, MC4R, GNAQ

Caption: A model for MC4R-dependent Ca2+signaling and the role of NCKX4. MSH binding to the MC4R is shown to active Gαq, via the exchange of GTP for GDP (upper row). It is important to note that MC4R may constitutively activate Gαq even in the absence of ligand (). So activated, Gαq goes on to bind and stimulate PLC-β, which subsequently cleaves phosphatidylinositol 1,4-bisphosphate (PIP2) to diacylglycerol (DAG) and inositol 1,4,5-trisphosphate (IP3). The membrane-bound diacylglycerol then activates the Ca2+-selective entry channel, TRPC6, which results in an elevation of cytosolic [Ca2+] and consequent neuronal activation, which may include the initiation of action potentials () and the release of oxytocin (, ) (lower row). Normally, NCKX4 acts locally to extrude the Ca2+ that enters via TRPC6, thus moderating the signaling pathway so only strong signals drive neuronal activation. In the absence of this moderating influence, even weak, constitutive, signaling via MC4R can result in sufficient Ca2+ entry to initiate neuronal activation.
Paper: An Essential Role for the K+-dependent Na+/Ca2+-exchanger, NCKX4, in Melanocortin-4-receptor-dependent Satiety. Xiao-Fang Li, et al. J Biol Chem. 2014 Sep 12;289(37):25445-25459. PMC4162149, F12
Pathway figure: A model for MC4R-dependent Ca2+signaling and the role of NCKX4
